PEX7 (SGD:S000002549)
GO-CAM causal activity model. Organism: Saccharomyces cerevisiae S288C.

Annotated activities:
- PEX7 acts in protein import into peroxisome matrix, docking [PMID 9094717]
- PEX7 has peroxisome signal sequence receptor activity [PMID 8670791]
- PEX7 has peroxisome signal sequence receptor activity; input POT1 [PMID 8636211]
Other statements:
- PEX7 (located in cytosol) [PMID 7957058]
- PEX7 (located in peroxisome) [PMID 15545321]